adamantanone degradation

Source: MetaCyc pathway diagram

Processes:
1. NADH + adamantanone + H+ + O2 => 5-hydroxyadamantan-2-one + H2O + NAD+
   catalysed by: CamC
2. H+ + O2 + 5-hydroxyadamantan-2-one + NADH => NAD+ + 1-hydroxy-4-oxahomoadamantan-5-one + H2O
   catalysed by: 2,5-diketocamphane 1,2-monooxygenase complex (CamP, 2,5-diketocamphane 1,2-monooxygenase NADH oxidase component monomer)
3. O2 + NADH + adamantanone + H+ => 4-oxahomoadamantan-5-one + NAD+ + H2O
   catalysed by: 2,5-diketocamphane 1,2-monooxygenase complex (CamP, 2,5-diketocamphane 1,2-monooxygenase NADH oxidase component monomer)
4. 4-oxahomoadamantan-5-one + NADH + O2 + H+ => 1-hydroxy-4-oxahomoadamantan-5-one + NAD+ + H2O
   catalysed by: CamC

Identifier: P481-PWY
